Organism: Plasmodium falciparum 3D7
Source: Malaria Parasite Metabolic Pathways (MPMP)

Proteins in the map:
- apicoplast ribosomal protein L14: PF3D7_API02000
- chaperone protein ClpM: PF3D7_API03600
- clpC (EC 3.4.21.92): PF3D7_1406600 (ATP-dependent Clp protease regulatory subunit Clpc, putative)
- large subunit ribosomal RNA: PF3D7_API04900
- small subunit ribosomal RNA: PF3D7_API05700
- tRNA Alanine: PF3D7_API05600
- tRNA Arginine: PF3D7_API05300; PF3D7_API05100
- tRNA Asparagine: PF3D7_API05500
- tRNA Aspartic acid: PF3D7_API00900
- tRNA Cysteine: PF3D7_API00300
- tRNA Glutamic acid: PF3D7_API01100
- tRNA Glutamine: PF3D7_API03200
- tRNA Glycine: PF3D7_API03700
- tRNA Glycine - G(ucc): PF3D7_API03300 (tRNA Glycine)
- tRNA Histidine: PF3D7_API00200
- tRNA Isoleucine: PF3D7_API05800
- tRNA Leucine: PF3D7_API05400
- tRNA Lysine: PF3D7_API01000
- tRNA Methionine: PF3D7_API05000
- tRNA Proline: PF3D7_API01200
- tRNA Serine: PF3D7_API00800
- tRNA Threonine: PF3D7_API04800
- tRNA Tryptophan (EC 6.1.1.2): PF3D7_1251700 (tryptophanyl-tRNA synthetase, putative tryptophan--tRNA ligase, putative)
- tRNA Tyrosine: PF3D7_API00700
- tRNA Valine: PF3D7_API05200

The pathway described above is: Apicoplast DNA

Category: Physiology > Apicoplast functions
